L-threonine biosynthesis in Azorhizobium caulinodans (strain ATCC 43989 / DSM 5975 / JCM 20966 / LMG 6465 / NBRC 14845 / NCIMB 13405 / ORS 571)

Class: Amino-acid biosynthesis

Sub-pathway: L-threonine from L-aspartate
Step 4 of 5: Homoserine kinase, gene thrB (AZC_1467), UniProt A8HX69, EC 2.7.1.39
  L-homoserine + ATP = O-phospho-L-homoserine + ADP + H(+) [RHEA:13985]
  Evidence for the pathway: by sequence model
